pronamide
Mus musculus, Comparative Toxicogenomics Database, MeSH C001059

Pronamide results in increased expression of mRNA:
- Cyp2b10, Cyp4a10 (PMID 25092647)

Pronamide results in increased activity of protein:
- Nr1i3, Ppara (PMID 25092647)

Pronamide results in increased expression of protein:
- Cyp2b10 (PMID 25092647)

Interactions in context:
- pronamide binds to and results in increased activity of NR1I2 protein (PMID 21115097, 33049310)
- pronamide binds to and results in increased activity of PPARG protein (PMID 33049310)

Effects on cell and tissue processes:
- pronamide results in increased peroxisome fission, in Liver, Hepatocytes (PMID 25092647)
- pronamide results in increased positive regulation of cell population proliferation, in Liver, Hepatocytes (PMID 25092647)
- pronamide results in increased positive regulation of DNA biosynthetic process, in Liver, Hepatocytes (PMID 25092647)
